Pik3r1 (MGI:MGI:97583)
Organism: Mus musculus
Type: Gene Ontology causal activity model

Annotated activities:
- Pik3r1 has 1-phosphatidylinositol-3-kinase activity [PMID 9988280]
- Pik3r1 acts causally upstream of or within protein phosphorylation [PMID 15192701]
- Pik3r1 acts causally upstream of or within negative regulation of cell-matrix adhesion [PMID 17053831]
- Pik3r1 acts causally upstream of or within positive regulation of transcription by RNA polymerase II (input Tnf) [PMID 17242187]
- Pik3r1 acts causally upstream of or within intrinsic apoptotic signaling pathway in response to DNA damage (occurs in fibroblast) [PMID 17242187]
- Pik3r1 acts causally upstream of or within protein import into nucleus (occurs in fibroblast; input Nfatc4) [PMID 17242187]
- Pik3r1 acts causally upstream of or within cellular response to UV (occurs in fibroblast) [PMID 17242187]
- Pik3r1 acts causally upstream of or within regulation of stress fiber assembly [PMID 25217619]
- Pik3r1 acts causally upstream of or within negative regulation of cell adhesion [PMID 25217619]
- Pik3r1 acts causally upstream of or within negative regulation of osteoclast differentiation [PMID 17053831]
- Pik3r1 acts causally upstream of or within regulation of protein localization to plasma membrane [PMID 25217619]
- Pik3r1 acts causally upstream of or within B cell differentiation [PMID 9988280]
- Pik3r1 acts causally upstream of or within positive regulation of cell migration [PMID 17053831]
- Pik3r1 acts causally upstream of or within negative regulation of apoptotic process [PMID 15192701]
- Pik3r1 acts causally upstream of or within positive regulation of tumor necrosis factor production [PMID 17242187]
- Pik3r1 acts causally upstream of or within extrinsic apoptotic signaling pathway via death domain receptors (occurs in bone marrow; occurs in mast cell) [PMID 15039234]
- Pik3r1 has protein binding; input Thrb [PMID 17606624]
- Pik3r1 has protein binding; input Ptk2 [PMID 25217619]
- Pik3r1 has protein binding; input Enkur [PMID 15385169]
- Pik3r1 has protein binding; input Gab2 [PMID 11895767]
- Pik3r1 has protein binding; input Socs6 [PMID 12052866]
- Pik3r1 has protein binding; input Lime1 [PMID 16249387]
- Pik3r1 has protein binding; input Irs2 [PMID 23775122]
- Pik3r1 has protein binding; input Pik3ap1 [PMID 11163197]
- Pik3r1 has protein binding; input Tfg [PMID 11591653]
- Pik3r1 has protein binding; input Ncor1 [PMID 17606624]
- Pik3r1 has protein binding; input Gab1 [PMID 12808090]
- Pik3r1 has protein binding; input Psen1 [PMID 15192701]
Other statements:
- Pik3r1 (located in cell-cell junction) [PMID 23793062]
- Pik3r1 (located in cis-Golgi network) [PMID 25217619]
- Pik3r1 (located in perinuclear endoplasmic reticulum membrane) [PMID 25217619]
- Pik3r1 (part of phosphatidylinositol 3-kinase complex) [PMID 9988280]
- extrinsic apoptotic signaling pathway via death domain receptors (occurs in bone marrow) [PMID 15039234]